MNXR137917: (25S)-3alpha,7alpha,12alpha-trihydroxy-5beta-cholestan-26-oyl-CoA:acceptor 24,25-oxidoreductase

Reaction: AH2 (MNXM1102421) + (24E)-3alpha,7alpha,12alpha-trihydroxy-5beta-cholest-24-en-26-oyl-CoA (MNXM2747) = (25S)-3alpha,7alpha,12alpha-trihydroxy-5beta-cholestan-26-oyl-CoA (MNXM1103883) + A (MNXM35)
Not balanced or not checked.
Compounds:
- AH2 (MNXM1102421; seedM:cpd11610)
- (24E)-3alpha,7alpha,12alpha-trihydroxy-5beta-cholest-24-en-26-oyl-CoA (MNXM2747; chebi:59879), C48H74N7O20P3S, charge -4, SMILES C/C(=C\CC[C@@H](C)[C@H]1CC[C@H]2[C@@H]3[C@H](O)C[C@@H]4C[C@H](O)CC[C@]4(C)[C@H]3C[C@H](O)[C@]12C)C(=O)SCCNC(=O)CCNC(=O)[C@H](O)C(C)(C)COP(=O)([O-])OP(=O)([O-])OC[C@H]1O[C@@H](N2C=NC3=C2N=CN=C3N)[C@H](O)[C@@H]1OP(=O)([O-])[O-]
- (25S)-3alpha,7alpha,12alpha-trihydroxy-5beta-cholestan-26-oyl-CoA (MNXM1103883; chebi:77251), C48H76N7O20P3S, charge -4, SMILES C[C@H](CCC[C@H](C)C(=O)SCCNC(=O)CCNC(=O)[C@H](O)C(C)(C)COP(=O)([O-])OP(=O)([O-])OC[C@H]1O[C@@H](N2C=NC3=C2N=CN=C3N)[C@H](O)[C@@H]1OP(=O)([O-])[O-])[C@H]1CC[C@H]2[C@@H]3[C@H](O)C[C@@H]4C[C@H](O)CC[C@]4(C)[C@H]3C[C@H](O)[C@]12C
- A (MNXM35; chebi:13193), H4*, charge 0, SMILES [H][*]([H])([H])[H]
EC numbers: 1.17.99.3 (3alpha,7alpha,12alpha-trihydroxy-5beta-cholestanoyl-CoA 24-hydroxylase)

The same reaction in each source database:
- ModelSEED rxn14367 ((25S)-3alpha,7alpha,12alpha-trihydroxy-5beta-cholestan-26-oyl-CoA:acceptor 24,25-oxidoreductase; R08735): A + (25S)-3alpha,7alpha,12alpha-Trihydroxy-5beta-cholestan-26-oyl-CoA = 3alpha,7alpha,12alpha-Trihydroxy-5beta-cholest-24-enoyl-CoA + AH2
